MNXR149351: (3Z)-phycoerythrobilin:ferredoxin oxidoreductase

Reaction: a reduced ferredoxin [iron-sulfur] cluster + 15,16-dihydrobiliverdin = an oxidized ferredoxin [iron-sulfur] cluster + (3Z)-Phycoerythrobilin
Not balanced or not checked.
Compounds:
- a reduced ferredoxin [iron-sulfur] cluster (MNXM169; metacycM:Reduced-ferredoxins), Fe2S2*8, charge 1, SMILES [*][*][Fe+2]1([*][*])[S-2][Fe+3]([*][*])([*][*])[S-2]1
- 15,16-dihydrobiliverdin (MNXM3138; chebi:57899), C33H34N4O6, charge -2, SMILES C=CC1=C(C)[C@@H](CC2=N/C(=C\C3=C(CCC(=O)[O-])C(C)=C(/C=C4\NC(=O)C(C)=C4C=C)N3)C(CCC(=O)[O-])=C2C)NC1=O
- an oxidized ferredoxin [iron-sulfur] cluster (MNXM178; metacycM:Oxidized-ferredoxins), Fe2S2*8, charge 2, SMILES [*][*][Fe+3]1([*][*])[S-2][Fe+3]([*][*])([*][*])[S-2]1
- (3Z)-Phycoerythrobilin (MNXM733864; keggC:C05912), C33H38N4O6, charge 0, SMILES C=CC1=C(C)[C@@H](CC2=N/C(=C\C3=C(CCC(=O)O)C(C)=C(/C=C4\NC(=O)[C@H](C)\C4=C\C)N3)C(CCC(=O)O)=C2C)NC1=O
EC numbers: 1.3.7.3 (phycoerythrobilin:ferredoxin oxidoreductase)

The same reaction in each source database:
- KEGG R05819 ((3Z)-phycoerythrobilin:ferredoxin oxidoreductase): 15,16-Dihydrobiliverdin + Reduced ferredoxin <=> (3Z)-Phycoerythrobilin + Oxidized ferredoxin
- ModelSEED rxn06982 ((3Z)-phycoerythrobilin:ferredoxin oxidoreductase; R05819): 2 H+ + 15,16-Dihydrobiliverdin + Reducedferredoxin = (3Z)-Phycoerythrobilin + Oxidizedferredoxin
